Organism: Shewanella amazonensis (strain ATCC BAA-1098 / SB2B)

Member: Formate--tetrahydrofolate ligase, gene fhs (Sama_3146), UniProt A1SAE2, EC 6.3.4.3
  (6S)-5,6,7,8-tetrahydrofolate + formate + ATP = (6R)-10-formyltetrahydrofolate + ADP + phosphate [RHEA:20221]
  Evidence for the pathway: by sequence model
Member: Bifunctional protein FolD, gene folD (Sama_1222), UniProt A1S4X3, EC 1.5.1.5, 3.5.4.9
  (6R)-5,10-methylene-5,6,7,8-tetrahydrofolate + NADP(+) = (6R)-5,10-methenyltetrahydrofolate + NADPH [RHEA:22812]
  (6R)-5,10-methenyltetrahydrofolate + H2O = (6R)-10-formyltetrahydrofolate + H(+) [RHEA:23700]
  Evidence for the pathway: by sequence model
Member: Serine hydroxymethyltransferase, gene glyA (Sama_1014), UniProt A1S4B5, EC 2.1.2.1
  (6R)-5,10-methylene-5,6,7,8-tetrahydrofolate + glycine + H2O = (6S)-5,6,7,8-tetrahydrofolate + L-serine [RHEA:15481]
  Cofactors: pyridoxal 5'-phosphate
  Location: Cytoplasm
  Evidence for the pathway: by sequence model

Pathway: tetrahydrofolate interconversion (one-carbon metabolism) in Shewanella amazonensis (strain ATCC BAA-1098 / SB2B).
